Pathway figure: Wnt signaling: Essential roles in osteoblast differentiation, bone metabolism and therapeutic implications for bone and skeletal disorders
Paper: Wnt signaling: Essential roles in osteoblast differentiation, bone metabolism and therapeutic implications for bone and skeletal disorders. Rexhina Vlashi, et al. Genes Dis. 2023 Jul;10(4):1291-1317. PMC10311035, F3
Automatic matches of the figure's words to Homo sapiens gene names (unchecked): TSC1, TSC2, MLST8, CTNNB1, APC

Caption: Glucose, glutamine and fatty acids utilization in osteoblasts via Wnt signaling regulation. Wnt ligand binds to FZD and LRP5/6 receptors which leads to degradation compound's deactivation, which is composed of Dishevelled, Axin, GSK-3β, APC's and CKlα (casein kinase 1). Through this mechanism, in mature osteoblastic cells, β-catenin's amount increases in the cytoplasm then translocates to the nuclei and assisted by the TF (also known as sequence-specific DNA-binding factor), the mitochondrial fatty-acid β-oxidation gene expression initiates. In osteogenic cells, mTORC1 signaling pathway is stimulated by Wnt pathway and causes the amount of glutamine amidohydrolase, the initiative enzyme in the glutaminolytic pathway, to increase. Wnt pathway also stimulates mTORC2 signaling pathway in order to adjust the proper number of proteins engaged in the glycolytic pathway. Notes: MLST8, mTOR associated protein, LST8 homolog; RAP, RAS/RAP GTP-binding protein; RIC, resistance to inhibitors of cholinesterase; SIN1, stress activated protein kinase interacting protein 1; TSC1/2, tuberous sclerosis proteins 1 and 2.
